Data on one enzyme class from the literature (BRENDA) (part 2 of 12)
Natural substrates and products in Homo sapiens: a role for neutral sphingomyelinase activation in the inhibition of LPS action by phospholipid oxidation, regulation, overview [Walton 2006]; exogenous acidic sphingomyelinase-induced ceramide triggers germinal vesicle breakdown and oxidant-dependent apoptosis in Xenopus laevis oocytes, which can be prevented by pre-incubation of the cells with GSH-ethyl ester, overview [Coll 2007]; neutral sphingomyelinase inhibition is a key event in glutathione repletion, overview [Adamy 2007]; sphingomyelin + H2O -> N-acylsphingosine + choline phosphate (the alkaline sphingomyelinase together with the neutral ceramidase catalyzes the hydrolysis of endogenous sphingomyelin and milk sphingomyelin in milk-fed infants, overview) [Duan 2006b]; sphingomyelin + H2O -> N-acylsphingosine + choline phosphate (acid SMase is involved in colonic cancer development and apoptosis) [Cheng 2007b]; many signaling molecules involved in the pathogenesis of intestinal epithelial barrier, such as TNF-alpha or IFN-gamma, may cause an alteration of the lipid composition in the cell membrane by activation of sphingomyelinases [Bock 2007]; sphingomyelin + H2O -> N-acylsphingosine + choline phosphate (exogenous sphingomyelinase causes impaired intestinal epithelial barrier function, Caco-2 cell monolayers are used as in vitro model for the intestinal barrier, exogenous sphingomyelinase increases transepithelial permeability and decreases transepithelial resistance at concentrations as low as 0.01 U/ml, overview) [Bock 2007]; the specific ligand binding activity of the serotonin1A receptor in membranes isolated from CHO-5-HT1AR cells is increased upon sphingomyelinase treatment (25 or 50 mU/ml) for 90 min in DMEM/F-12 medium under serum free condition [Jafurulla 2008]; ASM is necessary for stress-induced cell death [Smith 2008a]; a sphingomyelin + H2O -> a ceramide + choline phosphate [Arenz 2010, Perrotta 2010]; a sphingomyelin + H2O -> a ceramide + phosphocholine (product: a ceramide is an N-acylsphingosine) [Kumagai 2012, Miller 2012, Rhein 2012, Muehle 2013]; a sphingomyelin + H2O -> a ceramide + phosphocholine (product: a ceramide is an N-acylsphingosine, ceramide colocalizes with acetylated tubulin in primary cilia and the mitotic spindle of human embryonic stem cells) [He 2014]; sphingomyelin + H2O -> ceramide + phosphocholine [Klutzny 2017, Gorelik 2017, Xiong 2016]
Substrates and products in Homo sapiens: sphingomyelin + H2O -> N-acylsphingosine + choline phosphate [Spence 1989, Zou 1989, Quintern 1987, Christomanou 1986, Christmanou 1985, Schram 1984, Sakuragawa 1982, Pentchev 1977, Lansmann 1996, Duan 1997, Mansat 1997, Chatterjee 1999, He 1999, Samet 1999, Wu 2006, Duan 2006a, Krut 2006, Martin 2007, Clarke 2006a, Lee 2007, Clarke 2006b, Ion 2006, Doehner 2007, Duan 2007b, Zeidan 2007]; sphingomyelin + H2O -> N-acylsphingosine + choline phosphate [Duan 2006b, Cheng 2007b, Bock 2007, Jafurulla 2008, Kim 2008, Andersson 2008, Dodge 2009, Smith 2008a, Corcoran 2008, Ziegler 2009, Clarke 2008, Smith 2008b, Zhang 2009b, Cheng 2009]; 2-n-hexadecanoylamino-4-nitrophenylphosphorylcholine + H2O -> 2-n-hexadecanoylamino-4-nitrophenol + choline phosphate [Zou 1989, Schram 1984, Pentchev 1977]; hexadecanoyl-p-nitrophenylphosphorylcholine + H2O -> hexadecanoyl-p-nitrophenol + choline phosphate [Vanha-Perttula 1988, Schram 1984]; N-methylsphingomyelin + H2O -> ? [Vanha-Perttula 1988]; phosphatidylcholine + H2O -> diacylglycerol + choline phosphate (in the presence of 0.08% sodium taurodeoxycholate) [Quintern 1987]; phosphatidylethanolamine + H2O -> diacylglycerol + phosphorylethanolamine (in the presence of 0.08% sodium taurodeoxycholate) [Quintern 1987]; phosphatidylglycerol + H2O -> diacylglycerol + glycerolphosphate (in the presence of 0.08% sodium taurodeoxycholate) [Quintern 1987]; phosphatidylglycerol + H2O -> diacylglycerol + glycerolphosphate (in the absence of detergents an in the presence of 0.05% Nonidet P-40) [Quintern 1987]; bis(4-methylumbelliferyl)-phosphate + H2O -> ? [Rousson 1987, Jones 1981]; bis-p-nitrophenyl phosphate + H2O -> ? (poor substrate) [Sakuragawa 1982]; bis-p-nitrophenyl phosphate + H2O -> ? [Jones 1981]; phosphatidylcholine + H2O -> diacylglycerol + choline phosphate [Duan 1997]; lissamine-rhodamine dodecanoyl sphingosyl phosphocholine + H2O -> ? (neutral sphingomyelinase) [Samet 1999]; lyso-platelet-activating factor + H2O -> 1-alkylglycerol + choline phosphate (103fold higher activity than with sphingomyelin in the absence of detergent) [Miura 2004]; lyso-platelet-activating factor + H2O -> alkylglycerol + choline phosphate (55% of activity with sphingomyelin in the absence of detergent) [Miura 2004]; lysophosphatidylcholine + H2O -> acylglycerol + choline phosphate (198fold higher activity than with sphingomyelin in the absence of detergent) [Miura 2004]; lysophosphatidylcholine + H2O -> acylglycerol + choline phosphate (580% of activity with sphingomyelin in the absence of detergent) [Miura 2004]
Substrates and products in Homo sapiens: sphingomyelin + H2O -> N-acylsphingosine + choline phosphate (very low activity in the absence of detergent) [Miura 2004]; sphingosylphosphocholine + H2O -> sphingosine + choline phosphate (127fold higher activity than with sphingomyelin in the absence of detergent) [Miura 2004]; sphingosylphosphocholine + H2O -> sphingosine + choline phosphate (980% of activity with sphingomyelin in the absence of detergent) [Miura 2004]; 2-(N-hexadecanoylamino)-4-nitrophenylphosphorylcholine + H2O -> 2-(N-hexadecanoylamino)-4-nitrophenol + choline phosphate [Qiu 2003]; platelet-activating factor + H2O -> 1-O-alkyl-2-acetyl-sn-glycerol + choline phosphate (the enzyme cleaves the phosphocholine head group from platelet-activating factor) [Wu 2006]; platelet-inactivating factor + H2O -> 1-O-alkyl-2-acetyl-sn-glycerol + choline phosphate + ? [Wu 2006]; sphingomyelin + H2O -> N-acylsphingosine + choline phosphate (the sap-like domain of human acid sphingomyelinase has activator-like functions, as well as importance as an integral part of acid spingomyelinase required for normal enzyme activity) [Koelzer 2004a]; 6-hexadecanoylamino-4-methylumbelliferyl-phosphocholine + H2O -> 6-hexadecanoylamino-4-methylumbelliferone + choline phosphate [Testai 2004a]; 6-hexadecanoylamino-4-methylumbelliferyl-phosphorylcholine + H2O -> 6-hexadecanoylamino-4-methylumbelliferone + choline phosphate [Testai 2004b]; sphingomyelin + H2O -> N-acylsphingosine + choline phosphate (nSMase2 uses sphingomyelin preferentially as a substrate in vitro with no activity against lyso-PAF) [Clarke 2006a]; structural-functional properties of its carboxyl-terminus, amino acids 462-629, the carboxyl-terminus of the ASM is crucial for its protein structure, which in turns dictates the enzymatic function and secretion, overview [Lee 2007]; wild-type alkaline sphingomyelinase inhibits colonic tumorigenesis, while enzyme deficiency or aberrant enzyme forms are associated with human liver tumorigenesis, the enzyme activity is increased in cholestatic liver disease excluding primary sclerosing cholangitis, overview [Cheng 2007a]; choline-methyl-sphingomyelin + H2O -> ? [Clarke 2008]; a sphingomyelin + H2O -> a ceramide + phosphocholine (6-N-(7-nitro-benz-2-oxa-1,3-diazol-4-yl)aminosphingomyelin is used as substrate; product: a ceramide is an N-acylsphingosine) [Kumagai 2012]; a sphingomyelin + H2O -> a ceramide + phosphocholine (product: i.e. an N-acylsphingosine) [Traini 2014]; a sphingomyelin + H2O -> a ceramide + phosphocholine (product: a ceramide is an N-acylsphingosine) [He 2014]
Substrates and products in Homo sapiens: a sphingomyelin + H2O -> a ceramide + phosphocholine (using radiolabelled C12-sphingomyelin as substrate; product: a ceramide is an N-acylsphingosine) [Rhein 2012]; a sphingomyelin + H2O -> a ceramide + phosphocholine (using the fluorescent substrate BODIPY-FL-C12-SM, i.e. N-(4,4-difluoro-5,7-dimethyl-4-bora-3a,4a-diaza-s-indacene-3-dodecanoyl)sphingosyl phosphocholine, D-7711; product: a ceramide is an N-acylsphingosine) [Muehle 2013]; establishment of a sensitive quantitative assay method using the fluorescent substrate BODIPY-FL-C12-SM, i.e. N-(4,4-difluoro-5,7-dimethyl-4-bora-3a,4a-diaza-s-indacene-3-dodecanoyl)sphingosyl phosphocholine, D-7711 [Muehle 2013]; sphingomyelin + H2O -> ceramide + phosphocholine [Bai 2015]; BODIPY FL C12-sphingomyelin + H2O -> BODIPY FL C12-ceramide + phosphocholine [Klutzny 2017]; ADP + H2O -> ? [Lim 2016]; ADP-ribose + H2O -> ? [Lim 2016]; ATP + H2O -> ? [Lim 2016]; CDP-choline + H2O -> CMP + phosphocholine [Lim 2016]; CDP-ethanolamine + H2O -> CMP + phosphoethanolamine [Lim 2016]; no activity with sphingomyelin or AMP [Lim 2016]; 6-hexadecanoylamino-4-methylumbelliferyl-phosphorylcholine + H2O -> 6-hexadecanoylamino-4-methylumbelliferone + phosphorylcholine [Collenburg 2017]; 4-nitrophenyl phosphorylcholine + H2O -> 4-nitrophenol + phosphorylcholine [Gorelik 2017]; bis(4-nitrophenyl)phosphate + H2O -> ? [Gorelik 2017]; no activity with 4-nitrophenyl-TMP [Gorelik 2017]
Metals and ions in Homo sapiens: Zn2+ [Spence 1989, He 1999]; Mg2+ (5fold activation of enzyme A and B at pH 7.5) [Yamaguchi 1977]; Mg2+ [Chatterjee 1999, Samet 1999, Martin 2007, Tani 2007]; Mg2+ (required for activity, maximal activation at 2-5 mM) [Tomiuk 2000]; Mn2+ (can replace Mg2+, maximal activity at 0.5 mM, inhibition above) [Tomiuk 2000]; Cu2+ (6fold increase in activity at 0.1 mM) [Qiu 2003]; Zn2+ (5fold increase in activity at 0.1 mM) [Qiu 2003]; Mg2+ (required for activity) [Hofmann 2000]; Mn2+ (can replace Mn2+) [Hofmann 2000]; Zn2+ (activates the alk-SMase activity with platelet-inactivating factor, mutation of the metal binding site abolishes the enzyme activity) [Wu 2006]; Zn2+ (Zn2+-dependent sphingomyelinase acid activity is much higher than Zn2+ independent isoform activity in both fetal and mother's blood) [Knapp 2005]; Mg2+ (5 mM, stimulates) [Krut 2006]; Mn2+ (5 mM, stimulates) [Krut 2006]; Zn2+ (most of the secreted activity requires Zn2+ for full activity) [Takahashi 2005]; Mg2+ (required by N-SMase for activity) [Clarke 2006a]; Mg2+ (required by nSMase1 for activity) [Clarke 2006a]; Mg2+ (nSMase2 is a Mg2+-dependent neutral sphingomyelinase) [Clarke 2006b]; Mg2+ (dependent on) [Clarke 2008]; Zn2+ (aSMase is processed from a 75-kDa, Zn2+-activated proenzyme to a mature 65 kDa, Zn2+-independent L-SMase) [Jenkins 2011]; Mg2+ (required by N-SMase) [Perrotta 2010]; Zn2+ (required by the secreted enzyme form) [Perrotta 2010]; Mg2+ (activates) [Traini 2014]; Zn2+ (activates) [Traini 2014]; Zn2+ (required for activity, best at 0.5-1 mM, inhibitory above 10 mM) [Muehle 2013]; Zn2+ (contains two zinc ions) [Lim 2016]; Zn2+ (contains 2 zinc ions) [Gorelik 2017]; Zn2+ (binuclear zinc center) [Xiong 2016]
Activators (+) in Homo sapiens: Triton X-100 [Spence 1989, Weitz 1983, Yamanaka 1981, Callahan 1981, Callahan 1978, Tani 2007, Cheng 2007b]; ceramide [Quintern 1987]; Diacylglycerols [Quintern 1987]; Lipids (saturated and unsaturated fatty acids) [Quintern 1987]; monoacylglycerols [Quintern 1987]; triacylglycerols [Quintern 1987]; Tripalmitoylglycerol [Quintern 1987]; Activator proteins (from human spleen, two forms of) [Christomanou 1986, Christmanou 1985]; Detergents [Yamanaka 1981]; Cutsum [Callahan 1981]; Tween 20 [Callahan 1981]; albumin (20% activation of enzyme A and B) [Yamaguchi 1977]; Triton X-100 (activation of enzyme A and B) [Yamaguchi 1977]; deoxycholate [Okazaki 1994]; phosphatidic acid [Okazaki 1994]; phosphatidylinositol [Okazaki 1994]; phosphatidylserine [Okazaki 1994, Tani 2007]; cholate [Duan 1997]; glycocholate [Duan 1997]; salts (trihydroxy- and dihydroxy-bile salt) [Duan 1997]; taurocholate [Duan 1997, Wu 2006]; daunorubicin [Mansat 1997]; phosphatidylserine (0.2 mM, approx. 108fold activation of sphingomyelin hydrolysis in the presence of 0.1% Triton X-100) [Miura 2004]; Triton X-100 (0.1%, approx. 108fold activation of sphingomyelin hydrolysis in the presence of 0.2 mM phosphatidylserine) [Miura 2004]; Triton X-100 (0.1%, approx. 61fold activation of sphingomyelin hydrolysis in the presence of 0.2 mM phosphatidylserine) [Miura 2004]; arachidonic acid (approx. 3fold activation at 0.5 mM) [Tomiuk 2000]; purified rhASM can be activated in vitro by loss of the free thiol on the C-terminal cysteine via chemical modification, dimerization, or deletion of this amino acid residue [Qiu 2003]; dioleoyl-phosphatidylserine (0.05 mM, 4fold activation) [Hofmann 2000]; phosphatidylethanol (0.05 mM, 2fold activation) [Hofmann 2000]; phosphatidylserine (0.05 mM, 4fold activation) [Hofmann 2000]; bile salt (dependent on, particularly taurocholate and taurochenodeoxycholate) [Wu 2006]; taurochenodeoxycholate [Wu 2006]; saposin C (presence of sphingolipid activator proteins, e. g. saponsins, is not essential for activity. Saposin C increases activity of the P153A mutant enzyme, but does not result in complete restoration of the activity) [Koelzer 2004a]; tumor necrosis factor stimulates rapid activation of nSMase3 in MCF7 cells with peak activity at 1.5 min [Krut 2006]; phosphatidylserine (enhances activity) [Krut 2006]; staurosporine (activates neutral spingomyelinase in a multiphasic manner) [Testai 2004b]; tumor necrosis factor-alpha (activates neutral spingomyelinase in a multiphasic manner) [Testai 2004b]
Activators (+) in Homo sapiens: activation of acid sphingomyelinase by gemcitabine or doxorubicin, respectively, via reactive oxygen species [Grammatikos 2007]; a transient decrease of the GSH/GSSG ratio temporarily activates nSMase-1, while diminishing total glutathione without altering signficantly the GSH/GSSG ratio does not affect nSMase-1 activity, permanent decreases of total glutathione and GSH/GSSG redox ratio produce a sustained activation of nSMase-1 activity, overview [Martin 2007]; nSMase1 activity required reducing agents [Clarke 2006a]; nSMase2 is activated by anionic phospholipids [Clarke 2006a]; phosphatidylglycerol (activates nSMase2) [Clarke 2006a]; phosphatidylserine (activates nSMase2) [Clarke 2006a]; nSMase2 is induced by TNFalpha, cytokines, cellular stresses such as UV-light, heat shock, apoptosis, and chemotherapeutic drugs, and by pathological stimuli such as amyloid-beta peptides and lipopolysaccharides [Clarke 2006b]; protein kinase C-zeta (mediates the activation of N-SMase by 1,25-dihydroxyvitamin D3, while protein kinase C-delta inhibits the activation) [Clarke 2006b]; galectin-I (human, induces apoptosis and initiates the acid SMase-mediated release of ceramide) [Ion 2006]; secretory sphingomyelinase is upregulated in chronic heart failure [Doehner 2007]; TNFalpha (S-SMase cytokine TNFalpha activation, completely abrogated by desipramine, overview) [Doehner 2007]; H2O2 (reactive oxygen species, e.g. hydrogen peroxide, specifically activate neutral sphingomyelinase 2 to generate ceramide and induce apoptosis in airway epithelial cells, overview) [Castillo 2007a]; ONOO- (peroxynitrite specifically activates the acidic sphingomyelinase) [Castillo 2007a]; phorbol 12-myristate 13-acetate/protein kinase Cdelta (activation of acid sphingomyelinase by protein kinase Cdelta-mediated phosphorylation, which is mediated by phorbol 12-myristate 13-acetate, that induces also membrane translocation of ASMase, formation of a novel PKCdelta-ASMase complex after PMA stimulation, mechanism, overview) [Zeidan 2007]; TNF-alpha (increases N-SMase activity rapidly and transiently both endogenously and in cells overexpressing nSMase2, and induces membrane translocation of nSMase2, regulated by p38-alpha MAPK, the increase in endogenous N-SMase activity is abrogated by p38 MAPK inhibition) [Clarke 2007]; 1-palmitoyl-2-arachidonoyl-sn-glycero-3-phosphatidylcholine induces neutral sphingomyelinase activity [Walton 2006]; taurocholate (the enzyme activity is specifically stimulated by 6 mM taurocholate) [Andersson 2008]
Activators (+) in Homo sapiens: taurodeoxycholate (the enzyme activity is specifically stimulated by about 2.5 mM taurodeoxycholate) [Andersson 2008]; adriamycin up-regulates endogenous nSMase3 expression within 2 h that last beyond 24 h and declines to control levels by 36 h, tumor necrosis factor-alpha up-regulates endogenous nSMase3 expression within 30 min and declines to control levels by 120 min [Corcoran 2008]; phorbol 12-myristate 13-acetate does not increase in vitro N-SMase activity protein kinase C-delta does not regulate tumor necrosis factor-induced N-SMase activity [Clarke 2008]; tumor necrosis factor (induces N-SMase activity) [Clarke 2008]; bile salts like taurocholate do not directly stimulate catalysis by the enzyme [Gorelik 2017]; the enzyme with a a built-in N-terminal saposin domain does not require an external saposin activator protein [Xiong 2016]

Enzyme: EC 3.1.4.12: sphingomyelin phosphodiesterase.

References:
[Spence 1989] Spence, M.W.; Byers, D.M.; Palmer, F.B.St.C.; Cook, H.W. A new Zn2+-stimulated sphingomyelinase in fetal bovine serum (1989), J. Biol. Chem., 264, 5358-5363.
[Zou 1989] Zou, L.; Kojima, N.; Kito, M.; Yagi, K. Purification to homogeneity of human placental acid sphingomyelinase (1989), Biotechnol. Appl. Biochem., 11, 217-225.
[Vanha-Perttula 1988] Vanha-Perttula, T. Sphingomyelinases in human, bovine and porcine seminal plasma (1988), FEBS Lett., 233, 263-267.
[Quintern 1987] Quintern, L.E.; Weitz, G.; Nehrkorn, H.; Tager, J.M.; Schram, A.W.; Sandhoff, K. Acid sphingomyelinase from human urine: purification and characterization (1987), Biochim. Biophys. Acta, 922, 323-336.
[Rousson 1987] Rousson, R.; Bonnet, J.; Louisot, P.; Vanier, M.T. Presence of immunoreactive material in Niemann-Pick type A placenta using anti-sphingomyelinase rabbit gammaglobulins (1987), Biochim. Biophys. Acta, 924, 502-508.
[Christomanou 1986] Christomanou, H.; Aignesberger, A.; Linke, R.P. Immunochemical characterization of two activator proteins stimulating enzymic sphingomyelin degradation in vitro. Absence of one of them in a human Gaucher disease variant (1986), Biol. Chem. Hoppe-Seyler, 367, 879-890.
[Christmanou 1985] Christmanou, H.; Kleinschmidt, T. Isolation of two forms of an activator protein for the enzymic sphingomyelin degradation from human Gaucher spleen (1985), Biol. Chem. Hoppe-Seyler, 366, 245-256.
[Schram 1984] Schram, A.W.; Weitz, G.; Driessen, M.; Brouwer-Kelder, E.M.; Sandhoff, K.; Barranger, J.A.; Tager, J.M. Immunological properties of urinary sphingomyelinase (1984), Biochem. Soc. Trans., 12, 1027-1028.
[Weitz 1983] Weitz, G.; Lindl, T.; Hinrichs, U.; Sandhoff, K. Release of sphingomyelin phosphodiesterase (acid sphingomyelinase) by ammonium chloride from CL 1D mouse L-cells and human fibroblasts. Partial purification and characterization of the exported enzymes (1983), Hoppe-Seyler's Z. Physiol. Chem., 364, 863-871.
[Sakuragawa 1982] Sakuragawa, N. Acid sphingomyelinase of human placenta: purification, properties, and 125iodine labeling (1982), J. Biochem., 92, 637-646.
[Jones 1981] Jones, C.S.; Shankaran, P.; Callahan, J.W. Purification of sphingomyelinase to apparent homogeneity by using hydrophobic chromatography (1981), Biochem. J., 195, 373-382.
[Yamanaka 1981] Yamanaka, T.; Hanada, E.; Suzuki, K. Acid sphingomyelinase of human brain. Improved purification procedures and characterization (1981), J. Biol. Chem., 256, 3884-3889.
[Callahan 1981] Callahan, J.W.; Gerrie, J.; Jones, C.S.; Shankaran, P. Studies on the hydrophobic properties of sphingomyelinase (1981), Biochem. J., 193, 275-283.
[Callahan 1978] Callahan, J.W.; Shankaran, P.; Khalil, M.; Gerrie, J. Sphingomyelinases in human tissues. IV. Purification of sphingomyelinase from human placenta and effect of Triton X-100 (1978), Can. J. Biochem., 56, 885-891.
[Pentchev 1977] Pentchev, P.G.; Brady, R.O.; Gal, A.E.; Hibbert, S.R. The isolation and characterization of sphingomyelinase from human placental tissue (1977), Biochim. Biophys. Acta, 488, 312-321.
[Yamaguchi 1977] Yamaguchi, S.; Suzuki, K. Purification and characterization of sphingomyelinase from human brain (1977), J. Biol. Chem., 252, 3805-3813.
[Okazaki 1994] Okazaki, T.; Bielawska, A.; Domae, N.; Bell, R.M.; Hannun, Y.A. Characteristics and partial purification of a novel cytosolic, magnesium-independent, neutral sphingomyelinase activated in the early signal transduction of 1alpha,25-dihydroxyvitamin D3-induced HL-60 cell differentiation (1994), J. Biol. Chem., 269, 4070-4077.
[Lansmann 1996] Lansmann, S.; Ferlinz, K.; Hurwitz, R.; Bartelsen, O.; Glombitza, G.; Sandhoff, K. Purification of acid sphingomyelinase from human placenta: Characterization and N-terminal sequence (1996), FEBS Lett., 399, 227-231.
[Duan 1997] Duan, R.D.; Nilsson, A. Purification of a newly identified alkaline sphingomyelinase in human bile and effects of bile salts and phosphatidylcholine on enzyme activity (1997), Hepatology, 26, 823-830.
[Mansat 1997] Mansat, V.; Bettaieb, A.; Levade, T.; Laurent, G.; Jaffrezou, J.P. Serine protease inhibitors block neutral sphingomyelinase activation, ceramide generation, and apoptosis triggered by daunorubicin (1997), FASEB J., 11, 695-702.
[Chatterjee 1999] Chatterjee, S.; Han, H.; Rollins, S.; Cleveland, T. Molecular cloning, characterization, and expression of a novel human neutral sphingomyelinase (1999), J. Biol. Chem., 274, 37407-37412.
[He 1999] He, X.; Miranda, S.R.P.; Xiong, X.; Dagan, A.; Gatt, S.; Schuchman, E.H. Characterization of human acid sphingomyelinase purified from the media of overexpressing chinese hamster ovary cells (1999), Biochim. Biophys. Acta, 1432, 251-264.
[Samet 1999] Samet, D.; Barenholz, Y. Characterization of acidic and neutral sphingomyelinase activities in crude extracts of HL-60 cells (1999), Chem. Phys. Lipids, 102, 65-77.
[Miura 2004] Miura, Y.; Gotoh, E.; Nara, F.; Nishijima, M.; Hanada, K. Hydrolysis of sphingosylphosphocholine by neutral sphingomyelinases (2004), FEBS Lett., 557, 288-292.
[Tomiuk 2000] Tomiuk, S.; Zumbansen, M.; Stoffel, W. Characterization and subcellular localization of murine and human magnesium-dependent neutral sphingomyelinase (2000), J. Biol. Chem., 275, 5710-5717.
[Qiu 2003] Qiu, H.; Edmunds, T.; Baker-Malcolm, J.; Karey, K.P.; Estes, S.; Schwarz, C.; Hughes, H.; Van Patten, S.M. Activation of human acid sphingomyelinase through modification or deletion of C-terminal cysteine (2003), J. Biol. Chem., 278, 32744-32752.
[Hofmann 2000] Hofmann, K.; Tomiuk, S.; Wolff, G.; Stoffel, W. Cloning and characterization of the mammalian brain-specific, Mg2+-dependent neutral sphingomyelinase (2000), Proc. Natl. Acad. Sci. USA, 97, 5895-5900.
[Wu 2006] Wu, J.; Nilsson, A.; Jonsson, B.A.; Stenstad, H.; Agace, W.; Cheng, Y.; Duan, R.D. Intestinal alkaline sphingomyelinase hydrolyses and inactivates platelet-activating factor by a phospholipase C activity (2006), Biochem. J., 394, 299-308.
[Duan 2006a] Duan, R.D. Alkaline sphingomyelinase: An old enzyme with novel implications (2006), Biochim. Biophys. Acta, 1761, 281-291.
[Koelzer 2004a] Koelzer, M.; Ferlinz, K.; Bartelsen, O.; Hoops, S.L.; Lang, F.; Sandhoff, K. Functional characterization of the postulated intramolecular sphingolipid activator protein domain of human acid sphingomyelinase (2004), Biol. Chem., 385, 1193-1195.
[Knapp 2005] Knapp, P.; Dobrzyn, A.; Gorski, J. Ceramides, sphinganine, sphingosine and acid sphingomyelinases in the human umbilical cord blood (2005), Horm. Metab. Res., 37, 433-437.
[Krut 2006] Krut, O.; Wiegmann, K.; Kashkar, H.; Yazdanpanah, B.; Kronke, M. Novel tumor necrosis factor-responsive mammalian neutral sphingomyelinase-3 is a C-tail-anchored protein (2006), J. Biol. Chem., 281, 13784-13793.
[Testai 2004a] Testai, F.D.; Landek, M.A.; Goswami, R.; Ahmed, M.; Dawson, G. Acid sphingomyelinase and inhibition by phosphate ion: role of inhibition by phosphatidyl-myo-inositol 3,4,5-triphosphate in oligodendrocyte cell signaling (2004), J. Neurochem., 89, 636-644.
[Testai 2004b] Testai, F.D.; Landek, M.A.; Dawson, G. Regulation of sphingomyelinases in cells of the oligodendrocyte lineage (2004), J. Neurosci. Res., 75, 66-74.
[Takahashi 2005] Takahashi, I.; Takahashi, T.; Mikami, T.; Komatsu, M.; Ohura, T.; Schuchman, E.H.; Takada, G. Acid sphingomyelinase: Relation of 93Lysine residue on the ratio of intracellular to secreted enzyme activity (2005), Tohoku J. Exp. Med., 206, 333-340.
[Grammatikos 2007] Grammatikos, G.; Teichgraeber, V.; Carpinteiro, A.; Trarbach, T.; Weller, M.; Hengge, U.R.; Gulbins, E. Overexpression of acid sphingomyelinase sensitizes glioma cells to chemotherapy (2007), Antioxid. Redox Signal., 9, 1449-1456.
[Martin 2007] Martin, S.F.; Sawai, H.; Villalba, J.M.; Hannun, Y.A. Redox regulation of neutral sphingomyelinase-1 activity in HEK293 cells through a GSH-dependent mechanism (2007), Arch. Biochem. Biophys., 459, 295-300.
[Clarke 2006a] Clarke, C.J.; Snook, C.F.; Tani, M.; Matmati, N.; Marchesini, N.; Hannun, Y.A. The extended family of neutral sphingomyelinases (2006), Biochemistry, 45, 11247-11256.
[Lee 2007] Lee, C.Y.; Tamura, T.; Rabah, N.; Lee, D.Y.; Ruel, I.; Hafiane, A.; Iatan, I.; Nyholt, D.; Laporte, F.; Lazure, C.; Wada, I.; Krimbou, L.; Genest, J. Carboxyl-terminal disulfide bond of acid sphingomyelinase is critical for its secretion and enzymatic function (2007), Biochemistry, 46, 14969-14978.
[Clarke 2006b] Clarke, C.J.; Hannun, Y.A. Neutral sphingomyelinases and nSMase2: bridging the gaps (2006), Biochim. Biophys. Acta, 1758, 1893-1901.
[Cheng 2007a] Cheng, Y.; Wu, J.; Hertervig, E.; Lindgren, S.; Duan, D.; Nilsson, A.; Duan, R.D. Identification of aberrant forms of alkaline sphingomyelinase (NPP7) associated with human liver tumorigenesis (2007), Br. J. Cancer, 97, 1441-1448.
[Ion 2006] Ion, G.; Fajka-Boja, R.; Kovacs, F.; Szebeni, G.; Gombos, I.; Czibula, A.; Matko, J.; Monostori, E. Acid sphingomyelinase mediated release of ceramide is essential to trigger the mitochondrial pathway of apoptosis by galectin-1 (2006), Cell. Signal., 18, 1887-1896.
[Doehner 2007] Doehner, W.; Bunck, A.C.; Rauchhaus, M.; von Haehling, S.; Brunkhorst, F.M.; Cicoira, M.; Tschope, C.; Ponikowski, P.; Claus, R.A.; Anker, S.D. Secretory sphingomyelinase is upregulated in chronic heart failure: a second messenger system of immune activation relates to body composition, muscular functional capacity, and peripheral blood flow (2007), Eur. Heart J., 28, 821-828.
[Duan 2007b] Duan, R. Sphingomyelinase and ceramidase in the intestinal tract (2007), Eur. J. Lipid Sci. Technol., 109, 987-993.
[Castillo 2007a] Castillo, S.S.; Levy, M.; Thaikoottathil, J.V.; Goldkorn, T. Reactive nitrogen and oxygen species activate different sphingomyelinases to induce apoptosis in airway epithelial cells (2007), Exp. Cell Res., 313, 2680-2686.
[Tani 2007] Tani, M.; Hannun, Y.A. Neutral sphingomyelinase 2 is palmitoylated on multiple cysteine residues. Role of palmitoylation in subcellular localization (2007), J. Biol. Chem., 282, 10047-10056.
[Zeidan 2007] Zeidan, Y.H.; Hannun, Y.A. Activation of acid sphingomyelinase by protein kinase Cdelta-mediated phosphorylation (2007), J. Biol. Chem., 282, 11549-11561.
[Clarke 2007] Clarke, C.J.; Truong, T.G.; Hannun, Y.A. Role for neutral sphingomyelinase-2 in tumor necrosis factor alpha-stimulated expression of vascular cell adhesion molecule-1 (VCAM) and intercellular adhesion molecule-1 (ICAM) in lung epithelial cells: p38 MAPK is an upstream regulator of nSMase2 (2007), J. Biol. Chem., 282, 1384-1396.
[Walton 2006] Walton, K.A.; Gugiu, B.G.; Thomas, M.; Basseri, R.J.; Eliav, D.R.; Salomon, R.G.; Berliner, J.A. A role for neutral sphingomyelinase activation in the inhibition of LPS action by phospholipid oxidation products (2006), J. Lipid Res., 47, 1967-1974.
[Coll 2007] Coll, O.; Morales, A.; Fernandez-Checa, J.C.; Garcia-Ruiz, C. Neutral sphingomyelinase-induced ceramide triggers germinal vesicle breakdown and oxidant-dependent apoptosis in Xenopus laevis oocytes (2007), J. Lipid Res., 48, 1924-1935.
[Adamy 2007] Adamy, C.; Mulder, P.; Khouzami, L.; Andrieu-abadie, N.; Defer, N.; Candiani, G.; Pavoine, C.; Caramelle, P.; Souktani, R.; Le Corvoisier, P.; Perier, M.; Kirsch, M.; Damy, T.; Berdeaux, A.; Levade, T.; Thuillez, C.; Hittinger, L.; Pecker, F. Neutral sphingomyelinase inhibition participates to the benefits of N-acetylcysteine treatment in post-myocardial infarction failing heart rats (2007), J. Mol. Cell. Cardiol., 43, 344-353.
[Duan 2006b] Duan, R.; Cheng, Y.; Joensson, B.A.; Ohlsson, L.; Herbst, A.; Hellstroem-Westas, L.; Nilsson, A. Human meconium contains significant amounts of alkaline sphingomyelinase, neutral ceramidase, and sphingolipid metabolites (2006), Pediatr. Res., 61, 61-66.
[Cheng 2007b] Cheng, Y.; Kozubek, A.; Ohlsson, L.; Sternby, B.; Duan, R.D. Curcumin decreases acid sphingomyelinase activity in colon cancer Caco-2 cells (2007), Planta Med., 73, 725-730.
[Bock 2007] Bock, J.; Liebisch, G.; Schweimer, J.; Schmitz, G.; Rogler, G. Exogenous sphingomyelinase causes impaired intestinal epithelial barrier function (2007), World J. Gastroenterol., 13, 5217-5225.
[Jafurulla 2008] Jafurulla, M.; Pucadyil, T.J.; Chattopadhyay, A. Effect of sphingomyelinase treatment on ligand binding activity of human serotonin1A receptors (2008), Biochim. Biophys. Acta, 1778, 2022-2025.
[Kim 2008] Kim, W.J.; Okimoto, R.A.; Purton, L.E.; Goodwin, M.; Haserlat, S.M.; Dayyani, F.; Sweetser, D.A.; McClatchey, A.I.; Bernard, O.A.; Look, A.T.; Bell, D.W.; Scadden, D.T.; Haber, D.A. Mutations in the neutral sphingomyelinase gene SMPD3 implicate the ceramide pathway in human leukemias (2008), Blood, 111, 4716-4722.
[Andersson 2008] Andersson, D.; Kotarsky, K.; Wu, J.; Agace, W.; Duan, R.D. Expression of alkaline sphingomyelinase in yeast cells and anti-inflammatory effects of the expressed enzyme in a rat colitis model (2008), Digest. Dis. Sci., 54, 1440-1448.
[Dodge 2009] Dodge, J.C.; Clarke, J.; Treleaven, C.M.; Taksir, T.V.; Griffiths, D.A.; Yang, W.; Fidler, J.A.; Passini, M.A.; Karey, K.P.; Schuchman, E.H.; Cheng, S.H.; Shihabuddin, L.S. Intracerebroventricular infusion of acid sphingomyelinase corrects CNS manifestations in a mouse model of Niemann-Pick A disease (2009), Exp. Neurol., 215, 349-357.
[Smith 2008a] Smith, E.L.; Schuchman, E.H. The unexpected role of acid sphingomyelinase in cell death and the pathophysiology of common diseases (2008), FASEB J., 22, 3419-3431.
[Corcoran 2008] Corcoran, C.A.; He, Q.; Ponnusamy, S.; Ogretmen, B.; Huang, Y.; Sheikh, M.S. Neutral sphingomyelinase-3 is a DNA damage and nongenotoxic stress-regulated gene that is deregulated in human malignancies (2008), Mol. Cancer Res., 6, 795-807.
[Ziegler 2009] Ziegler, R.J.; Brown, C.; Barbon, C.M.; DAngona, A.M.; Schuchman, E.H.; Andrews, L.; Thurberg, B.L.; McPherson, J.M.; Karey, K.P.; Cheng, S.H. Pulmonary delivery of recombinant acid sphingomyelinase improves clearance of lysosomal sphingomyelin from the lungs of a murine model of Niemann-Pick disease (2009), Mol. Genet. Metab., 97, 35-42.
[Clarke 2008] Clarke, C.J.; Guthrie, J.M.; Hannun, Y.A. Regulation of neutral sphingomyelinase-2 (nSMase2) by tumor necrosis factor-alpha involves protein kinase C-delta in lung epithelial cells (2008), Mol. Pharmacol., 74, 1022-1032.
[Smith 2008b] Smith, E.L.; Schuchman, E.H. Acid sphingomyelinase overexpression enhances the antineoplastic effects of irradiation in vitro and in vivo (2008), Mol. Ther., 16, 1565-1571.
[Zhang 2009b] Zhang, Y.; Duan, R.D. Boswellic acid inhibits expression of acid sphingomyelinase in intestinal cells (2009), Lipids Health Dis., 8, 51.
[Cheng 2009] Cheng, Y.; Liu, F.; Wu, J.; Zhang, Y.; Nilsson, A.; Duan, R.D. Ezetimibe inhibits expression of acid sphingomyelinase in liver and intestine (2009), Lipids, 44, 897-906.
[Arenz 2010] Arenz, C. Small molecule inhibitors of acid sphingomyelinase (2010), Cell. Physiol. Biochem., 26, 1-8.
[Jenkins 2011] Jenkins, R.W.; Idkowiak-Baldys, J.; Simbari, F.; Canals, D.; Roddy, P.; Riner, C.D.; Clarke, C.J.; Hannun, Y.A. A novel mechanism of lysosomal acid sphingomyelinase maturation: requirement for carboxyl-terminal proteolytic processing (2011), J. Biol. Chem., 286, 3777-3788.
[Perrotta 2010] Perrotta, C.; Clementi, E. Biological roles of Acid and neutral sphingomyelinases and their regulation by nitric oxide (2010), Physiology, 25, 64-71.
[Kumagai 2012] Kumagai, T.; Ishino, T.; Nakagawa, Y. Acidic sphingomyelinase induced by electrophiles promotes proinflammatory cytokine production in human bladder carcinoma ECV-304 cells (2012), Arch. Biochem. Biophys., 519, 8-16.
[Traini 2014] Traini, M.; Quinn, C.M.; Sandoval, C.; Johansson, E.; Schroder, K.; Kockx, M.; Meikle, P.J.; Jessup, W.; Kritharides, L. Sphingomyelin phosphodiesterase-like 3A (SMPDL3A) is a novel nucleotide phosphodiesterase regulated by cholesterol in human macrophages (2014), J. Biol. Chem., 289, 32895-32913.
[Miller 2012] Miller, M.E.; Adhikary, S.; Kolokoltsov, A.A.; Davey, R.A. Ebolavirus requires acid sphingomyelinase activity and plasma membrane sphingomyelin for infection (2012), J. Virol., 86, 7473-7483.
[He 2014] He, Q.; Wang, G.; Wakade, S.; Dasgupta, S.; Dinkins, M.; Kong, J.N.; Spassieva, S.D.; Bieberich, E. Primary cilia in stem cells and neural progenitors are regulated by neutral sphingomyelinase 2 and ceramide (2014), Mol. Biol. Cell, 25, 1715-1729.
[Rhein 2012] Rhein, C.; Tripal, P.; Seebahn, A.; Konrad, A.; Kramer, M.; Nagel, C.; Kemper, J.; Bode, J.; Muehle, C.; Gulbins, E.; Reichel, M.; Becker, C.M.; Kornhuber, J. Functional implications of novel human acid sphingomyelinase splice variants (2012), PLoS ONE, 7, e35467.
[Muehle 2013] Muehle, C.; Huttner, H.B.; Walter, S.; Reichel, M.; Canneva, F.; Lewczuk, P.; Gulbins, E.; Kornhuber, J. Characterization of acid sphingomyelinase activity in human cerebrospinal fluid (2013), PLoS ONE, 8, e62912.
[Bai 2015] Bai, A.; Kokkotou, E.; Zheng, Y.; Robson, S.C. Role of acid sphingomyelinase bioactivity in human CD4+ T-cell activation and immune responses (2015), Cell Death Dis., 6, e1828 .
[Klutzny 2017] Klutzny, S.; Lesche, R.; Keck, M.; Kaulfuss, S.; Schlicker, A.; Christian, S.; Sperl, C.; Neuhaus, R.; Mowat, J.; Steckel, M.; Riefke, B.; Prechtl, S.; Parczyk, K.; Steigemann, P. Functional inhibition of acid sphingomyelinase by fluphenazine triggers hypoxia-specific tumor cell death (2017), Cell Death Dis., 8, e2709 .
[Lim 2016] Lim, S.M.; Yeung, K.; Tresaugues, L.; Ling, T.H.; Nordlund, P. The structure and catalytic mechanism of human sphingomyelin phosphodiesterase like 3a--an acid sphingomyelinase homologue with a novel nucleotide hydrolase activity (2016), FEBS J., 283, 1107-1123 .
[Collenburg 2017] Collenburg, L.; Beyersdorf, N.; Wiese, T.; Arenz, C.; Saied, E.M.; Becker-Flegler, K.A.; Schneider-Schaulies, S.; Avota, E. The activity of the neutral sphingomyelinase is important in T cell recruitment and directional migration (2017), Front. Immunol., 8, 1007 .
[Gorelik 2017] Gorelik, A.; Liu, F.; Illes, K.; Nagar, B. Crystal structure of the human alkaline sphingomyelinase provides insights into substrate recognition (2017), J. Biol. Chem., 292, 7087-7094 .
[Xiong 2016] Xiong, Z.J.; Huang, J.; Poda, G.; Pomes, R.; Prive, G.G. Structure of human acid sphingomyelinase reveals the role of the saposin domain in activating substrate hydrolysis (2016), J. Mol. Biol., 428, 3026-3042 .